Intrahepatic Cholangiocarcinoma
Organism: Homo sapiens
Source: DisGeNet, disease

Members (24):
ARID1A, BAP1, EGFR, ERBB2, FGFR2, GNAS, IDH1, IDH2, IL6, KMT2C, KRAS, MSLN, NOS2, PBRM1, PEG3, PRKACA, PRKACB, PTEN, PTGS2, RNF43, ROBO2, SLC5A5, SMAD4, TP53